NOP10 (SGD:S000007455)
Organism: Saccharomyces cerevisiae S288C
Type: Gene Ontology causal activity model

Annotated activities:
- NOP10 has RNA binding [direct assay: PMID 9843512]
- NOP10 acts in snRNA pseudouridine synthesis [direct assay: PMID 15962000]
- NOP10 acts in rRNA processing [mutant phenotype: PMID 9843512]
- NOP10 acts in rRNA pseudouridine synthesis [mutant phenotype: PMID 9843512]
Other statements:
- NOP10 (part of box H/ACA snoRNP complex) [physical interaction: PMID 9843512]